# PdhR regulon

Organism: Shewanella loihica PV-4
Source: RegPrecise 3
Regulator type: Transcription factor
Regulation mode: repressor
Size: 14 genes in 6 operons
Method: comparative genomics reconstruction; positions are relative to the first gene's start codon

Regulated operons:
- lldP-dld. Sites: AATTGGTAATACCTATT at -478 (score 5.7); AACTGGTCAGACAAAGT at -218 (score 4.9). Genes: lldP (Shew_3135): L-lactate permease; dld (Shew_3136): Predicted D-lactate dehydrogenase, Fe-S protein, FAD/FMN-containing.
- aceB-aceA. Site: GTTTGGTCTTACCAATT at -233 (score 5.6). Genes: aceB (Shew_1275): Malate synthase (EC 2.3.3.9); aceA (Shew_1276): Isocitrate lyase (EC 4.1.3.1).
- pdhR-aceE-aceF-lpdA. Site: AATTGGTAAGACCAATT at -39 (score 6.4). Genes: pdhR (Shew_3432): Transcriptional repressor for pyruvate dehydrogenase complex, GntR family; aceE (Shew_3431): Pyruvate dehydrogenase E1 component (EC 1.2.4.1); aceF (Shew_3430): Dihydrolipoamide acetyltransferase component of pyruvate dehydrogenase complex (EC 2.3.1.12); lpdA (Shew_3429): Dihydrolipoamide dehydrogenase of pyruvate dehydrogenase complex (EC 1.8.1.4) @ Dihydrolipoamide dehydrogenase (EC 1.8.1.4).
- oadG-oadA-oadB. Site: ATTTGGTAAGACCAATT at -202 (score 6). Genes: oadG (Shew_1219): Oxaloacetate decarboxylase gamma chain (EC 4.1.1.3); oadA (Shew_1220): Oxaloacetate decarboxylase alpha chain (EC 4.1.1.3); oadB (Shew_1221): Oxaloacetate decarboxylase beta chain (EC 4.1.1.3).
- pflB-pflA. Site: AATTGGTCTTACCAATT at -242 (score 6.4). Genes: pflB (Shew_2390): Pyruvate formate-lyase (EC 2.3.1.54); pflA (Shew_2391): Pyruvate formate-lyase activating enzyme (EC 1.97.1.4).
- pflX. Site: AATTGGTCAGACCAATT at -205 (score 6.4). Genes: pflX (Shew_2389): pyruvate formate lyase-related hypothetical transporter.

Biological process: Pyruvate metabolism
Effector: Pyruvate
Regulator family: GntR/Others
Regulator locus tag: Shew_3432
Regulog: PdhR - Shewanellaceae
